A lipid-related gene of Rattus norvegicus (LIPID MAPS Proteome Database).

Similarity: Contains 1 PH domain
Similarity: Contains START domain
Reactome pathways: Metabolism; Metabolism of lipids and lipoproteins; Sphingolipid de novo biosynthesis; Sphingolipid metabolism
GO function: ceramide binding (IEA); ceramide transporter activity (IEA); kinase activity (IEA); phosphatidylinositol-4-phosphate binding (IEA)
GO process: cell morphogenesis (IEA); cell proliferation (IEA); ceramide metabolic process (IEA); endoplasmic reticulum organization (IEA); ER to Golgi ceramide transport (IEA); heart morphogenesis (IEA); in utero embryonic development (IEA); lipid homeostasis (IEA); mitochondrion morphogenesis (IEA); muscle contraction (IEA); response to endoplasmic reticulum stress (IEA); signal transduction (IEA)
GO component: collagen trimer (IEA); cytosol (IEA); Golgi apparatus (IEA); mitochondrion (IEA); nucleus (IEA); perinuclear region of cytoplasm (IEA)
Domains: Pleckstrin homology domain; Pleckstrin homology-like domain; START-like domain; START_lipid-bd_dom

The entry described above is Col4a3bp, collagen, type IV, alpha 3 (Goodpasture antigen) binding protein (Rattus norvegicus).